Organism: Homo sapiens
Source: CollecTRI
Content: signed transcription factor to target gene interactions collected from curated and text-mined resources

Repressed targets (1):
- HES1 (hes family bHLH transcription factor 1): SIGNOR, TRRUST; PMID 21573214

Targets with no sign in the literature, counted as activated by default (1):
- ASCL1 (achaete-scute family bHLH transcription factor 1): SIGNOR, TRRUST; PMID 21573214

Transcription factor: LMO3 (LIM domain only 3)
